MNXR122325: RXN-8432.c

Reaction: diphosphate + (1S,2S,4R)-beta-elemene = (2E,6E)-farnesyl diphosphate
Mass and charge balanced.
EC numbers: 4.2.3; 4.2.3.-

The same reaction in each source database:
- MetaCyc RXN-8432: (2E,6E)-farnesyl diphosphate => (-)-beta-elemene + diphosphate
- Rhea 68712: (2E,6E)-farnesyl diphosphate = (1S,2S,4R)-beta-elemene + diphosphate
- ModelSEED rxn24919 (RXN-8432.c): Farnesyldiphosphate = PPi + H+ + beta-Elemene
